Possible Homo sapiens genes, matched automatically to the figure's text: ADCY2, ADCY3, ADCY5, ADCY6, ADCY8, ADCY9, ADCY10, ADCY4, ADCY1, ADCY7, PIK3CA, PIK3CG, PIK3R3, PIK3R4, PIK3CB, PIK3CD, PIK3R5, PIK3R6, AKT2, AKT3, AKT1

Caption: Proposed molecular mechanisms of BE‐induced reduction of vesicle release. Previous results demonstrated that anthocyanins (AC) enter ECs via bilitranslocases (1) and inhibit PI3K activation (2). This prevents Akt phosphorylation and reduces P2X7 transcription (3) that stands in line with our results. According to the literature, P2X7signaling pathway leads to Akt phosphorylation and further EV release (4). Moreover, our data shows that P2X7 cascade also augments transcription of vesiculation‐related genes Rab27b and Rab27a that are inhibited by BE treatment (5), possibly due to a decrease in P2X7 expression. We propose that P2X7‐evoked increase in Rab27b and Rab27a transcription reflects increased cellular demands after P2X7‐stimulated vesiculation.
Paper: Bilberry Supplementation after Myocardial Infarction Decreases Microvesicles in Blood and Affects Endothelial Vesiculation. Paulina Bryl‐Górecka, et al. Mol Nutr Food Res. 2020 Oct;64(20):2000108. PMC7685140, F7
Pathway figure: Proposed molecular mechanisms of BE‐induced reduction of vesicle release
